NDUFS5
Organism: Homo sapiens
Identifier: O43920
Protein name: NADH dehydrogenase [ubiquinone] iron-sulfur protein 5

Regulation collected from pathway and interaction resources:
- NDUFAF1 (Complex I intermediate-associated protein 30, mitochondrial) acts on NDUFS5 [ACSN, HINT; PMID 15526035, 16200211, 16218961, 17344420, 20025615, 20816094, 17557076, 24344204, 33961781]
- ACAD9 (Complex I assembly factor ACAD9, mitochondrial) acts on NDUFS5 [ACSN, HINT; PMID 15526035, 16200211, 16218961, 17344420, 20025615, 20816094, 24344204, 33961781]
- ECSIT (Evolutionarily conserved signaling intermediate in Toll pathway, mitochondrial) acts on NDUFS5 [ACSN, HINT; PMID 15526035, 16200211, 16218961, 17344420, 20025615, 20816094, 24344204, 33961781]

Intercellular roles and location: intracellular